# CDH18
Type: protein
Organism: Homo sapiens
Identifier: Q13634
Protein name: Cadherin-18

Curated causal relations that act on it:
calcium(2+) (small molecule) up-regulates the activity of CDH18 by chemical activation.
  Evidence (PMID 22535893; Homo sapiens): Cadherins are Ca(2+)-dependent cell-cell adhesion molecules that play critical roles in animal morphogenesis.